PRKCI (protein kinase C, iota)
Signalling relations curated in SPIKE. Organism: Homo sapiens.

Member of: PRKC (family)
Downstream: PRKCI inhibits (-) BAD by phosphorylation [Jin 2005, PMID 15705582]
Interacts with: PDPK1 (IP) [PMID 16189514]; MAP1LC3A [PMID 20562859]; SQSTM1 (IP) [PMID 16189514]; KPNA6 (IP) [PMID 16713569]; RAC1 (Y2H) [PMID 11260256, 17145710]; PARD3 (Y2H) [PMID 14676191, 17145710]; CDC42 (Y2H) [PMID 17145710]; MAP2K5 (IP) [PMID 11158308, 16189514]; PARD6A (IP) [PMID 11257119, 16189514]; PNMA1 (Y2H) [PMID 14676191, 17145710]; YWHAZ (Y2H) [PMID 17145710]; YWHAH (Y2H) [PMID 14676191, 17145710]; PRKCZ (Y2H) [PMID 17145710]; MARK4 (Y2H) [PMID 14676191, 17145710]; ADAP1 (IP) [PMID 16189514]; PARD6G (Y2H) [PMID 17145710]; GAPDH (IP) [PMID 16713569]; PARD6B (Y2H) [PMID 11260256, 17145710]